Organism: Homo sapiens
Source: DEPOD

Protein substrates and sites (98):
- NFKBIA (NFKB inhibitor alpha): (in vitro and in vivo); PMID 29139553
- H3C1 (H3 clustered histone 1): Ser-11 (Ser-10 in ref.) QTARKsTGGKA (in vitro); PMID 15880462
- IL6ST (interleukin 6 cytokine family signal transducer): Ser-782 FSRSEsTQPLL (in vitro); PMID 15786731
- CHUK (component of inhibitor of nuclear factor kappa B kinase complex): (in vitro); PMID 9252186
- MAPKAPK2 (MAPK activated protein kinase 2): (in vitro); PMID 1327754
- AXIN1 (axin 1): (in vitro); PMID 10421629
- CHEK2 (checkpoint kinase 2): Thr-68 LETVStQELYS (in vitro and in vivo); PMID 15380617, 16596250
- CAMK4 (calcium/calmodulin dependent protein kinase IV): (in vitro); PMID 8530476
- TP53 (tumor protein p53): Ser-37, Ser-46, Thr-55 LSPLPsQAMDD, DDLMLsPDDIE, IEQWFtEDPGP (in vitro and in vivo); PMID 1848668, 17245430, 14712210
- SMO (smoothened, frizzled class receptor): (in vitro); PMID 21730325
- PRKD1 (protein kinase D1): (in vitro); PMID 9507012
- KRT8 (keratin 8): Ser-432 YGGLTsPGLSY (in vivo); PMID 16554440
- PAK1 (p21 (RAC1) activated kinase 1): Ser-57, Ser-198 in ref. DRFYRsILAGD, PEHTKsVYTRS (in vitro and in vivo); PMID 18586681, 10322434
- BCAR1 (BCAR1 scaffold protein, Cas family member): (in vitro); PMID 11593413
- PPP1R1B (protein phosphatase 1 regulatory inhibitor subunit 1B): Thr-75 NPCAYtPPSLK (in vitro); PMID 12065642, 10217279
- STK3 (serine/threonine kinase 3): Thr-180 MAKRNtVIGTP (in vitro); PMID 21199877
- CDKN1B (cyclin dependent kinase inhibitor 1B): Thr-187 GSVEQtPKKPG (in vitro and in vivo); PMID 20448040
- BAD (BCL2 associated agonist of cell death): Ser-112, Thr-117 RSRHSsYPAGT, SYPAGtEEDEG (in vitro); PMID 12944463, 22820750
- RPS6KA1 (ribosomal protein S6 kinase A1): (in vitro); PMID 7623830
- RBL2 (RB transcriptional corepressor like 2): (in vitro and in vivo); PMID 15467457, 20663870
- H2AX (H2A.X variant histone): Ser-140 KATQAsQEY-- (in vitro and in vivo); PMID 16310392
- MAP2K1 (mitogen-activated protein kinase kinase 1): (in vitro); PMID 1716348
- CDK1 (cyclin dependent kinase 1): (in vitro); PMID 1846321
- CDK2 (cyclin dependent kinase 2): Thr-160 PVRTYtHEVVT (in vitro); PMID 7569954
- PRKACA (protein kinase cAMP-activated catalytic subunit alpha): Thr-198 KGRTWtLCGTP (in vitro); PMID 8550570
- ELF1 (E74 like ETS transcription factor 1): Thr-231 KYIKWtQREKG (in vivo); PMID 18714041
- MAPT (microtubule associated protein tau): Ser-198, Ser-199, Ser-202, Thr-205, Thr-212, Ser-214, Ser-235, Ser-262, Ser-396, Ser-404, Ser-409 in Isoform Tau-F (Tau-4) DRSGYsSPGSP, RSGYSsPGSPG, YSSPGsPGTPG, PGSPGtPGSRS, GSRSRtPSLPT, RSRTPsLPTPP, RTPPKsPSSAK, KSKIGsTENLK, EIVYKsPVVSG, VSGDTsPRHLS, SPRHLsNVSST (in vitro); PMID 16262633, 12435421, 1330687, 8982166, 10464280
- MAP3K7 (mitogen-activated protein kinase kinase kinase 7): Thr-187 IQTHMtNNKGS (in vitro); PMID 17079228
- RACGAP1 (Rac GTPase activating protein 1): Ser-387, Thr-588 GLYRIsGCDRT, HQLLKtPSSSS (in vitro); PMID 18201571
- MAPK14 (mitogen-activated protein kinase 14): Thr-180 TDDEMtGYVAT (in vitro); PMID 12548554, 12297294
- HSPB1 (heat shock protein family B (small) member 1): (in vitro and in vivo); PMID 7510704
- RYR2 (ryanodine receptor 2): Ser-2814 QTSQVsVDAAH (in vitro); PMID 18755143
- RPS6KB1 (ribosomal protein S6 kinase B1): (in vitro); PMID 2826472, 11124802, 10200280
- GOLGA2 (golgin A2): Ser-37 YQQKNsPGVPA (in vitro); PMID 10769027
- EIF4E (eukaryotic translation initiation factor 4E): Ser-209 ATKSGsTTKNR (in vitro); PMID 20927323
- PRKCD (protein kinase C delta): Thr-507, Ser-645, Ser-664 ESRAStFCGTP, EKARLsYSDKN, AFAGFsFVNPK (in vitro and in vivo); PMID 11959144
- ITGB1 (integrin subunit beta 1): Thr-788, Thr-789 YKSAVtTVVNP, KSAVTtVVNPK (in vitro); PMID 14660602, 10896784
- MYC (MYC proto-oncogene, bHLH transcription factor): Ser-62, Thr-58 PTPPLsPSRRS, FELLPtPPLSP (in vitro and in vivo); PMID 15048125, 29535359
- RPA2 (replication protein A2): Thr-21, Ser-33 GAGGYtQSPGG; GSPAPsQAEKK (in vitro and in vivo); PMID 19704001
- AKT1 (AKT serine/threonine kinase 1): Thr-308, Ser-473 GATMKtFCGTP, HFPQFsYSASG (in vitro and in vivo); PMID 11087733, 11812651, 15367694
- RAF1 (Raf-1 proto-oncogene, serine/threonine kinase): (in vitro); PMID 7604263
- IKBKB (inhibitor of nuclear factor kappa B kinase subunit beta): (in vivo); PMID 19607706, 29139553
- PRKAA1 (protein kinase AMP-activated catalytic subunit alpha 1): (in vitro); PMID 8652652
- MAPK8 (mitogen-activated protein kinase 8): (in vitro); PMID 10322434
- CDK5R1 (cyclin dependent kinase 5 regulatory subunit 1): (in vitro); PMID 21482799
- AKT3 (AKT serine/threonine kinase 3): Thr-305, Ser-472 AATMKtFCGTP, HFPQFsYSASG (in vitro and in vivo); PMID 18160256
- CARD11 (caspase recruitment domain family member 11): Ser-644 MFRKFsLERPF (in vitro and in vivo); PMID 21157432
- RPS6KA3 (ribosomal protein S6 kinase A3): (in vitro); PMID 7623830
- PLK1 (polo like kinase 1): (in vitro); PMID 9344838
- PRKCB (protein kinase C beta): Thr-500, Ser-660 in Isoform Beta-II GVTTKtFCGTP, EFEGFsFVNSE (in vitro and in vivo); PMID 8749392, 15880462
- CAMK2A (calcium/calmodulin dependent protein kinase II alpha): Thr-286 MHRQEtVDCLK (in vitro); PMID 9109540, 7798931
- NEFH (neurofilament heavy chain): (in vitro); PMID 20031277
- TRAF2 (TNF receptor associated factor 2): Thr-117 CTWKGtLKEYE (in vivo); PMID 17188031
- SMAD3 (SMAD family member 3): (in vitro and in vivo); PMID 19951945
- PRKCI (protein kinase C iota): (in vitro); PMID 15367694
- SPHK1 (sphingosine kinase 1): Ser-225 SKTPAsPVVVQ (in vitro); PMID 18852266
- BCL2 (BCL2 apoptosis regulator): Ser-87 AGPALsPVPPV (in vitro and in vivo); PMID 15225643, 9852076
- RB1 (RB transcriptional corepressor 1): (in vitro and in vivo); PMID 17991896, 23775120
- PACS1 (phosphofurin acidic cluster sorting protein 1): Ser-278 DIDNYsEEEEE (in vitro); PMID 14633983
- SMAD1 (SMAD family member 1): (in vitro and in vivo); PMID 19339557
- RELA (RELA proto-oncogene, NF-kB subunit): Ser-536 DEDFSsIADMD (in vitro); PMID 17188031, 29139553
- VIM (vimentin): (in vitro and in vivo); PMID 10359611
- MDM2 (MDM2 proto-oncogene): Thr-216 SESTEtPSHQD (in vitro and in vivo); PMID 11983168
- CASP3 (caspase 3): Ser-150 GDRCRsLTGKP (in vitro); PMID 15569672
- VASP (vasodilator stimulated phosphoprotein): (in vitro); PMID 7656973
- PNCK (pregnancy up-regulated nonubiquitous CaM kinase): (in vitro); PMID 1320022
- MAP2K4 (mitogen-activated protein kinase kinase 4): (in vitro); PMID 10322434
- ATM (ATM serine/threonine kinase): Ser-1981 AFEEGsQSTTI (in vivo); PMID 15510216
- PRKCA (protein kinase C alpha): (in vitro); PMID 9675027
- APC (APC regulator of Wnt signaling pathway): (in vitro); PMID 10698523
- SNCA (synuclein alpha): Ser-129 AYEMPsEEGYQ (in vitro and in vivo); PMID 21562258
- CREB1 (cAMP responsive element binding protein 1): (in vitro); PMID 8386317, 8065321
- PXN (paxillin): (in vitro); PMID 10675325
- BMPR2 (bone morphogenetic protein receptor type 2): (in vitro); PMID 19339557
- CHEK1 (checkpoint kinase 1): Ser-317, Ser-345 VKYSSsQPEPR, QGISFsQPTCP (in vitro and in vivo); PMID 17015476
- CSNK1E (casein kinase 1 epsilon): (in vitro); PMID 9430669
- RHO (rhodopsin): Ser-334, Ser-338, Ser-343 GDDEAsTTVSK, ASTTVsKTETS, SKTETsQVAPA (in vitro); PMID 8617805, 29078372
- CAD (carbamoyl-phosphate synthetase 2, aspartate transcarbamylase, and dihydroorotase): Ser-1406, Ser-1859 GGRRLsSFVTK, RIHRAsDPGLP (in vitro); PMID 4092695
- CRYAA (crystallin alpha A): (in vitro); PMID 11295434
- MAPK1 (mitogen-activated protein kinase 1): Thr-183 HTGFLtEYVAT (in vitro and in vivo); PMID 7780739, 16456541, 2154696
- BAX (BCL2 associated X, apoptosis regulator): (in vitro and in vivo); PMID 16679323
- RBL1 (RB transcriptional corepressor like 1): (in vitro and in vivo); PMID 15467457, 20663872, 18927618, 23775125
- GAD1 (glutamate decarboxylase 1): Thr-91 ARFRRtETDFS (in vitro); PMID 15147202
- EEF2 (eukaryotic translation elongation factor 2): Thr-57, Thr-59 GETRFtDTRKD, TRFTDtRKDEQ (in vitro); PMID 8386634, 2555220, 2176079
- CAMK2G (calcium/calmodulin dependent protein kinase II gamma): Thr-287 MHRQEtVECLR (in vitro); PMID 18338982
- PPP1R1A (protein phosphatase 1 regulatory inhibitor subunit 1A): Ser-67 STLSMsPRQRK (in vitro and in vivo); PMID 11278334
- MAPK3 (mitogen-activated protein kinase 3): (in vitro); PMID 12840032
- STK4 (serine/threonine kinase 4): Thr-183 MAKRNtVIGTP (in vitro); PMID 21199877
- CDK9 (cyclin dependent kinase 9): (in vitro); PMID 16048649
- CAMK2B (calcium/calmodulin dependent protein kinase II beta): (in vitro); PMID 7798931
- MBP (myelin basic protein): (in vitro); PMID 9644267, 10866685, 16895907
- PPP2R5A (protein phosphatase 2 regulatory subunit B'alpha): (in vitro); PMID 10866685
- CAMK1 (calcium/calmodulin dependent protein kinase I): (in vitro); PMID 1320022
- GAD2 (glutamate decarboxylase 2): (in vitro); PMID 15147202
- PRKG1 (protein kinase cGMP-dependent 1): (in vitro); PMID 10322434
- NHERF1 (NHERF family PDZ scaffold protein 1): Ser-339, Ser-340 AHQKRsSKRAP HQKRSsKRAPQ (in vitro and in vivo); PMID 22301917, 22523600
- HDAC7 (histone deacetylase 7): Ser-155, Ser-181, Ser-321, Ser-449 in isoform 3 LRKTVsEPNLK, LLRKEsAPPSL, LSRTRsEPLPP, LSRAQsSPAAP (in vitro and in vivo); PMID 18339811
- SRC (SRC proto-oncogene, non-receptor tyrosine kinase): (in vitro); PMID 10322434

Phosphatase: PPP2CA (protein phosphatase 2 catalytic subunit alpha)
